A lipid-related gene of Saccharomyces cerevisiae S288c (LIPID MAPS Proteome Database).

EC Number: 3.1.-.-
Function: Involved in inositol deacylation of GPI-anchored proteins which plays important roles in the quality control and ER-associated degradation of GPI-anchored proteins. Required for the transport of misfolded protein to the Golgi, although dipensable for the transport of many normal proteins. {ECO:0000269 PubMed:11673477, ECO:0000269 PubMed:14734546, ECO:0000269 PubMed:16319176, ECO:0000269 PubMed:8862519}.
Ptm: Glycosylated
Ptm: Glycosylated. {ECO:0000269 PubMed:8862519}.
Similarity: Belongs to the GPI inositol-deacylase family
Similarity: Belongs to the GPI inositol-deacylase family. {ECO:0000305}.
Subcellular Location: Endoplasmic reticulum membrane {ECO:0000269 PubMed:14562095}; Multi-pass membrane protein {ECO:0000269 PubMed:14562095}.
Subcellular Location: Endoplasmic reticulum membrane ; Multi-pass membrane protein .
KEGG pathways: Glycosylphosphatidylinositol(GPI)-anchor biosynthesis; Metabolic pathways
GO function: phosphatidylinositol deacylase activity (IGI)
GO process: ER-associated ubiquitin-dependent protein catabolic process (IMP); ER to Golgi vesicle-mediated transport (IMP); GPI anchor metabolic process (IGI); intracellular protein transport (IEA); protein retention in ER lumen (IMP); vesicle organization (IMP)
GO component: endoplasmic reticulum (IDA); integral component of membrane (ISS)
Domains: Alpha/Beta hydrolase fold; GPI inositol-deacylase PGAP1-like

Name of this entry: BST1, Bst1p (Saccharomyces cerevisiae S288c).